Curated chemical-gene interactions, Comparative Toxicogenomics Database
Organism: Homo sapiens

The compound results in decreased activity of protein:
- CYP1B1 (PMID 15861043)

The compound results in decreased activity of protein polymorphism:
- CYP1B1 (PMID 15861043)

Interactions in context:
- the compound inhibits the reaction [CYP1B1 protein results in increased oxidation of benzo(a)pyrene 7,8-dihydrodiol] (PMID 15861043)
- the compound binds to and results in increased activity of NR1I3 protein alternative form (PMID 31312845)
- the compound promotes the reaction [UGT1A1 protein results in increased glucuronidation of Bilirubin] (PMID 17599282)

Compound: imperatorin (MeSH C031534)
